Pld1, phospholipase D1 (Rattus norvegicus)

Lipid-related gene in the LIPID MAPS Proteome Database (LMP012469). Gene ID 25096. UniProt P70496.

Synonyms: Plda; Pldb; Pld1a; Pld1b;
Map Location: 2q23.3-q24
EC Number: 3.1.4.4
Summary: ubiquitous enzyme that hydrolyzes phosphatidylcholine to phosphatidic acid (PA) and choline [RGD, Feb 2006]
Catalytic Activity: A phosphatidylcholine + H(2)O = choline + a phosphatidate.
Enzyme Regulation: Stimulated by phosphatidylinositol 4,5- bisphosphate and phosphatidylinositol 3,4,5-trisphosphate, activated by the phosphokinase C-alpha, by the ADP-ribosylation factor-1 (ARF-1), and to a lesser extent by GTP-binding proteins: RHO A, RAC-1 and CDC42
Function: Implicated as a critical step in numerous cellular pathways, including signal transduction, membrane trafficking, and the regulation of mitosis. May be involved in the regulation of perinuclear intravesicular membrane traffic (By similarity)
Ptm: It is uncertain whether palmitoylation is on Cys-240 and/or Cys-241. Palmitoylation is required prior to phosphorylation
Ptm: Phosphorylated on serine and threonine residues
Similarity: Belongs to the phospholipase D family
Similarity: Contains 1 PH domain. {ECO:0000255 PROSITE- ProRule:PRU00145}.
Similarity: Contains 1 PX (phox homology) domain
Similarity: Contains 2 PLD phosphodiesterase domains
Subcellular Location: Cytoplasm, perinuclear region . Endoplasmic reticulum membrane ; Lipid-anchor {ECO:0000250}. Golgi apparatus membrane ; Lipid- anchor {ECO:0000250}. Late endosome membrane ; Lipid- anchor . Note=Membrane-associated.
Subunit: Interacts with PIP5K1B
KEGG pathways: Endocytosis; Ether lipid metabolism; Fc gamma R-mediated phagocytosis; Glutamatergic synapse; Glycerophospholipid metabolism; GnRH signaling pathway; Metabolic pathways; Pancreatic cancer; Ras signaling pathway; cAMP signaling pathway
Reactome pathways: Glycerophospholipid biosynthesis; Metabolism; Metabolism of lipids and lipoproteins; Phospholipid metabolism; Synthesis of PA; Synthesis of PG
GO function: N-acylphosphatidylethanolamine-specific phospholipase D activity (IEA); phosphatidylinositol binding (IEA); phospholipase D activity (IDA)
GO process: phosphatidic acid biosynthetic process (IMP); phospholipid biosynthetic process (IMP); phospholipid catabolic process (IMP); positive regulation of cell migration (IMP); response to peptide hormone (IMP)
GO component: Golgi cisterna (IDA); endoplasmic reticulum (IEA); endosome (IEA); intracellular membrane-bounded organelle (IDA); lamellipodium (IDA); membrane (IEA); vesicle (IDA)
Domains: Phospholipase D family; Phospholipase D, eukaryota; Phospholipase D-like domain; Phospholipase D/Transphosphatidylase; Phox homologous domain; Pleckstrin homology domain; Pleckstrin homology-like domain